Pathway: oxidative phosphorylation
Organism: Azospirillum brasilense

Class: Energy metabolism

Member: Cbb3-type cytochrome c oxidase subunit CcoP, gene ccoP, UniProt Q9ZHR4
  Cofactors: heme c
  Location: Cell inner membrane; Single-pass membrane protein
  Function: C-type cytochrome. Part of the cbb3-type cytochrome c oxidase complex. CcoP subunit is required for transferring electrons from donor cytochrome c via its heme groups to CcoO subunit. From there, electrons are shuttled to the catalytic binuclear center of CcoN subunit where oxygen reduction takes place. The complex also functions as a proton pump (By similarity).
  Evidence for the pathway: by similarity
